Relations of Homo sapiens PLIN5 in Comparative Toxicogenomics Database, through Pathway Commons
This database curates links between chemicals and genes. Its gene-to-gene pairs are inferred by rule, often only because both genes are linked to the same chemical, so the cited papers may not show a direct effect.

PLIN5 has its expression controlled by INS [PMID 28628672]; TGFB1 [PMID 30165855].
PLIN5 is affected by 17beta-estradiol [PMID 19484750, 30165855, 31614463]; 3-isobutyl-1-methyl-7H-xanthine [PMID 28628672]; 4,4'-sulfonyldiphenol [PMID 28628672]; Licochalcone B [PMID 33647349]; N-Nitrosopyrrolidine [PMID 32234424]; all-trans-retinoic acid [PMID 23724009]; benzo[a]pyrene [PMID 19770486, 27901495, 32234424]; birabresib [PMID 35486664]; bis(2-ethylhexyl) phthalate [PMID 31163220]; bisphenol A [PMID 28628672]; copper(II) sulfate [PMID 19549813]; crocidolite asbestos [PMID 29523930]; dexamethasone [PMID 28628672]; dicrotophos [PMID 28302478]; indometacin [PMID 28628672]; methylmercury chloride [PMID 28001369]; nickel atom [PMID 24768652]; paracetamol [PMID 21420995, 32479839]; sodium arsenite [PMID 25270620, 29301061]; sunitinib [PMID 31533062]; temozolomide [PMID 31758290]; trichostatin A [PMID 28542535]; triclosan [PMID 30510588]; urethane [PMID 28818685].